Organism: Papio cynocephalus (Yellow baboon)

Member: Steroid 17-alpha-hydroxylase/17,20 lyase, gene CYP17A1, UniProt Q8HYN0, EC 1.14.14.19, 1.14.14.32
  a C21-steroid + reduced [NADPH--hemoprotein reductase] + O2 => a 17alpha-hydroxy-C21-steroid + oxidized [NADPH--hemoprotein reductase] + H2O + H(+) [RHEA:65760]
  progesterone + reduced [NADPH--hemoprotein reductase] + O2 => 17alpha-hydroxyprogesterone + oxidized [NADPH--hemoprotein reductase] + H2O + H(+) [RHEA:46308]
  pregnenolone + reduced [NADPH--hemoprotein reductase] + O2 => 17alpha-hydroxypregnenolone + oxidized [NADPH--hemoprotein reductase] + H2O + H(+) [RHEA:50236]
  17alpha-hydroxyprogesterone + reduced [NADPH--hemoprotein reductase] + O2 => androst-4-ene-3,17-dione + acetate + oxidized [NADPH--hemoprotein reductase] + H2O + 2 H(+) [RHEA:14753]
  17alpha-hydroxyprogesterone + reduced [NADPH--hemoprotein reductase] + O2 => 16alpha,17alpha-dihydroxyprogesterone + oxidized [NADPH--hemoprotein reductase] + H2O + H(+) [RHEA:53216]
  16alpha,17alpha-dihydroxyprogesterone + reduced [NADPH--hemoprotein reductase] + O2 => 6beta,16alpha,17alpha-trihydroxyprogesterone + oxidized [NADPH--hemoprotein reductase] + H2O + H(+) [RHEA:53220]
  17alpha-hydroxypregnenolone + reduced [NADPH--hemoprotein reductase] + O2 => 3beta-hydroxyandrost-5-en-17-one + acetate + oxidized [NADPH--hemoprotein reductase] + H2O + 2 H(+) [RHEA:50244]
  16alpha,17alpha-dihydroxypregnenolone + reduced [NADPH--hemoprotein reductase] + O2 => 3beta,16alpha-dihydroxy-androst-5-en-17-one + acetate + oxidized [NADPH--hemoprotein reductase] + H2O + 2 H(+) [RHEA:53224]
  3beta-hydroxyandrost-5-en-17-one + reduced [NADPH--hemoprotein reductase] + O2 => 3beta,16alpha-dihydroxy-androst-5-en-17-one + oxidized [NADPH--hemoprotein reductase] + H2O + H(+) [RHEA:47220]
  androst-4-ene-3,17-dione + reduced [NADPH--hemoprotein reductase] + O2 => 16alpha-hydroxyandrost-4-ene-3,17-dione + oxidized [NADPH--hemoprotein reductase] + H2O + H(+) [RHEA:53228]
  Cofactors: heme
  Regulation: Regulated predominantly by intracellular cAMP levels. The 17,20-lyase activity is stimulated by cytochrome b5, which acts as an allosteric effector increasing the Vmax of the lyase activity.
  Location: Endoplasmic reticulum membrane. Microsome membrane
  Function: A cytochrome P450 monooxygenase involved in corticoid and androgen biosynthesis. Catalyzes 17-alpha hydroxylation of C21 steroids, which is common for both pathways. A second oxidative step, required only for androgen synthesis, involves an acyl-carbon cleavage. The 17-alpha hydroxy intermediates, as part of adrenal glucocorticoids biosynthesis pathway, are precursors of cortisol. Hydroxylates steroid hormones, pregnenolone and progesterone to form 17-alpha hydroxy metabolites, followed by the cleavage of the C17-C20 bond to form C19 steroids, dehydroepiandrosterone (DHEA) and androstenedione. Has 16-alpha hydroxylase activity. Catalyzes 16-alpha hydroxylation of 17-alpha hydroxy pregnenolone, followed by the cleavage of the C17-C20 bond to form 16-alpha-hydroxy DHEA. Also 16-alpha hydroxylates androgens, relevant for estriol synthesis. Mechanistically, uses molecular oxygen inserting one oxygen atom into a substrate, and reducing the second into a water molecule, with two electrons provided by NADPH via cytochrome P450 reductase (CPR; NADPH-ferrihemoprotein reductase).
  Evidence for the pathway: by similarity

Pathway: Steroid hormone biosynthesis in Papio cynocephalus (Yellow baboon).
